MNXR171235: reaction in the MetaNetX namespace

Reaction: 4alpha-carboxy-stigmasta-7,24(24(1))-dien-3beta-ol (MNXM10250) + 6 Fe(III)-[cytochrome b5] (MNXM1090126) + 4 H2O (WATER) = 6 Fe(II)-[cytochrome b5] (MNXM1090125) + (Z)-24-ethylidenelophenol (MNXM1371337) + 3 O2 (MNXM735438)
Not balanced or not checked.
Compounds:
- 4alpha-carboxy-stigmasta-7,24(24(1))-dien-3beta-ol (MNXM10250; chebi:142919), C30H47O3, charge -1, SMILES C/C=C(/CC[C@@H](C)[C@H]1CC[C@H]2C3=CC[C@H]4[C@H](C(=O)[O-])[C@@H](O)CC[C@]4(C)[C@H]3CC[C@]12C)C(C)C
- Fe(III)-[cytochrome b5] (MNXM1090126; rheaG:10439)
- H2O (WATER; mnx:WATER), H2O, charge 0, SMILES [H]O[H]
- Fe(II)-[cytochrome b5] (MNXM1090125; rheaG:10438)
- (Z)-24-ethylidenelophenol (MNXM1371337; chebi:33203), C30H50O, charge 0, SMILES C/C=C(/CC[C@@H](C)[C@H]1CC[C@H]2C3=CC[C@H]4[C@H](C)[C@@H](O)CC[C@]4(C)[C@H]3CC[C@]12C)C(C)C
- O2 (MNXM735438; chebi:15379), O2, charge 0, SMILES O=O

The same reaction in each source database:
- Rhea 59028: (Z)-24-ethylidenelophenol + 6 Fe(II)-[cytochrome b5] + 3 O2 + 5 H(+) = 4alpha-carboxy-stigmasta-7,24(24(1))-dien-3beta-ol + 6 Fe(III)-[cytochrome b5] + 4 H2O
